Pathway figure: Gasdermins: New Therapeutic Targets in Host Defense, Inflammatory Diseases, and Cancer
Paper: Gasdermins: New Therapeutic Targets in Host Defense, Inflammatory Diseases, and Cancer. Laura Magnani, et al. Front Immunol. 2022;13:898298. PMC9285118, F1
Text mining of the figure suggests these Homo sapiens genes: IL1B, GSDMD, NLRP3

Caption: Mechanisms of Gasdermin D activation following canonical and non-canonical inflammasome stimulation. Left. Canonical inflammasome activation is a well-structured process involving several steps. Upon sensing specific inflammatory stimuli (microbes, danger signals, and environmental factors), the inflammasome sensor (i.e., NOD-like receptor protein 3, NLRP3) recruits the precursor of caspase-1 (pro-caspase-1) via the protein adaptor apoptosis-associated speck-like protein containing a CARD (ASC). Upon inflammasome complex formation, pro-caspase-1 is activated by autocatalytic processing and converts the pro-IL-1β and pro-IL-18 precursors into their bioactive forms. Matured caspase-1 also cleaves the pore-forming protein gasdermin D (GSDMD), generating the N-terminal domain of GSDMD (GSDMD-NT), which relocates to the plasma membrane and oligomerizes to form a pore. Pore formation allows the release of mature IL-1β and IL-18 and drives a type of inflammatory cell death known as pyroptosis. Right. The non-canonical inflammasome pathway is activated by intracellular sensing of Gram-negative bacteria or lipopolysaccharides (LPS). It involves the activation of human caspase 4/5 or caspase-11 in mice. Active caspases directly process the pro-IL-1β and pro-IL-18 precursors and GSDMD. Like the canonical inflammasome activation mode, GSDMD pores allow the passive release of IL-1β/IL-18 cytokines and pyroptosis.
